Plant-Ceramide-Phosphate (cpd27878) in ModelSEED biochemistry

formula C19H37NO6PR, charge -2; SMILES *C(=O)N[C@@H](COP(=O)([O-])[O-])[C@H](O)CCCCCCCCCCCCCCC

Synonyms: a dihydroceramide 1-phosphate; a plant ceramide 1-phosphate

MetaCyc Plant-Ceramide-Phosphate

Formed in:
- ATP + Plant-Ceramides-I <=> ADP + H+ + Plant-Ceramide-Phosphate (rxn24451, EC 2.7.1.138)
- ATP + CPD3DJ-82 <=> ADP + H+ + Plant-Ceramide-Phosphate (rxn46159)